Pathway: coenzyme F420 biosynthesis
Organism: Archaeoglobus fulgidus (strain ATCC 49558 / DSM 4304 / JCM 9628 / NBRC 100126 / VC-16)

Class: Cofactor biosynthesis

Member: 2-phospho-L-lactate guanylyltransferase, gene cofC (AF_2061), UniProt O28218, EC 2.7.7.68
  (2S)-2-phospholactate + GTP + H(+) = (2S)-lactyl-2-diphospho-5'-guanosine + diphosphate [RHEA:63424]
  Function: Guanylyltransferase that catalyzes the activation of (2S)-2-phospholactate (2-PL) as (2S)-lactyl-2-diphospho-5'-guanosine, via the condensation of 2-PL with GTP. It is involved in the biosynthesis of coenzyme F420, a hydride carrier cofactor.
  Evidence for the pathway: by sequence model
Member: 2-phospho-L-lactate transferase, gene cofD (AF_0917), UniProt O29345, EC 2.7.8.28
  (2S)-lactyl-2-diphospho-5'-guanosine + 7,8-didemethyl-8-hydroxy-5-deazariboflavin = oxidized coenzyme F420-0 + GMP + H(+) [RHEA:63444]
  Cofactors: Mg(2+)
  Evidence for the pathway: by sequence model
Member: Coenzyme F420:L-glutamate ligase, gene cofE (AF_2256), UniProt O28028, EC 6.3.2.31, 6.3.2.34
  oxidized coenzyme F420-0 + GTP + L-glutamate = oxidized coenzyme F420-1 + GDP + phosphate + H(+) [RHEA:30555] PMID:17669425
  oxidized coenzyme F420-1 + GTP + L-glutamate = oxidized coenzyme F420-2 + GDP + phosphate + H(+) [RHEA:30523] PMID:17669425
  Cofactors: Mg(2+), Mn(2+), K(+)
